S-adenosyl-L-methionine:squalene C-methyltransferase
KEGG reaction R10167

## Equation
S-Adenosyl-L-methionine + Squalene <=> S-Adenosyl-L-homocysteine + 3-Methyl-1,2-didehydro-2,3-dihydrosqualene

## Compounds
S-Adenosyl-L-methionine (C00019, C15H22N6O5S)
S-Adenosyl-L-homocysteine (C00021, C14H20N6O5S)
Squalene (C00751, C30H50)
3-Methyl-1,2-didehydro-2,3-dihydrosqualene (C20411, C31H52)

## Substrate-product pairs
S-Adenosyl-L-methionine / S-Adenosyl-L-homocysteine (RC00003)
Squalene / 3-Methyl-1,2-didehydro-2,3-dihydrosqualene (RC02680)

## Enzymes
squalene methyltransferase (EC 2.1.1.262)

## Comment
the first step of two-step reaction (see R10169, R10167+R10168)

## Cross-references
RHEA: 34650
